Possible Homo sapiens genes, matched automatically to the figure's text: BAX, MAF, GCLC

Caption: Scheme summarizing the protection of Aβ25–35-induced SH-SY5Y cell mitochondrial dysfunction by ginsenoside Re via inhibits ROS/ASK-1 dependent mitochondrial apoptosis pathway and activation of Nrf2-antioxidant response pathway.
Paper: Ginsenoside Re Inhibits ROS/ASK-1 Dependent Mitochondrial Apoptosis Pathway and Activation of Nrf2-Antioxidant Response in Beta-Amyloid-Challenged SH-SY5Y Cells. Meichen Liu, et al. Molecules. 2019 Aug;24(15):2687. PMC6696356, F7
Pathway figure: Scheme summarizing the protection of AB25–35-induced SH-SY5Y cell mitochondrial dysfunction by ginsenoside Re via inhibits ROS/ASK-1 dependent mitochondrial apoptosis pathway and activation of Nrf2-antioxidant response pathway
